Periodontitis caused by defective killing of bacteria
Genes Critical for Developing Periodontitis: Lessons from Mouse Models. Teun J. de Vries, et al. Front Immunol. 2017;8:1395. PMC5663718, Figure 3

Periodontitis caused by defective killing of bacteria. Knockout of pattern recognition receptors such as Toll-like receptors, knockout of lysosomal membrane protein LAMP-2, antimicrobial protein lactoferrin, or plasminogen causes defective clearance of bacteria, leading to activation of the Th1 signaling pathway, and initiating chronic inflammation Alternatively, knockout of genes important for the induction of the Th2 reaction and influx of T regulatory cells such as IL-4, CCL2, and CCR4 that modulate the infection, also lead to enhanced inflammation and an endured Th1 presence, such as shown by Araujo-Pires et al. (). It can be envisaged that bacterial products accumulate due to ineffective clearance.

Automatic matches of the figure's words to Homo sapiens gene names (unchecked): PLG, CCL2, CCR4
